# recombination-promoting nuclease RpnE
KEGG ortholog K24090
Symbol: rpnE

[Functional classification]
- KEGG Orthology (KO) > Brite Hierarchies > Protein families: genetic information processing > DNA repair and recombination proteins
- DNA repair and recombination proteins > Prokaryotic type > TLS (translesion DNA synthesis) factors > Other SOS response factors

[Genes in model organisms]
- Escherichia coli K-12 MG1655: rpnE

[Cross-references]
- COG: COG5464

[References]
- Kingston AW et al. Rpn (YhgA-Like) Proteins of Escherichia coli K-12 and Their Contribution to RecA-Independent Horizontal Transfer. J Bacteriol 199:e00787-16 (2017) doi:10.1128/JB.00787-16
